One subsystem of iML1515, a genome-scale metabolic model of Escherichia coli str. K-12 substr. MG1655: 39 reactions and 41 genes.

- S-Adenosyl-L-methionine + H+ -> S-Adenosylmethioninamine + CO2 in the cytosol. Adenosylmethionine decarboxylase (EC 4.1.1.50), encoded by speD [b0120].
- S-Adenosylmethioninamine + Putrescine -> 5-Methylthioadenosine + H+ + Spermidine in the cytosol. Spermidine synthase (EC 2.5.1.16), encoded by speE [b0121].
- 5-Methylthioadenosine + H2O -> 5-Methylthio-D-ribose + Adenine in the cytosol. Methylthioadenosine nucleosidase (EC 3.2.2.9, 3.2.2.16), encoded by mtn [b0159].
- ATP + Reduced glutathione + Spermidine -> ADP + Glutathionylspermidine + H+ + Phosphate in the cytosol. Glutathionylspermidine synthetase (EC 6.3.1.8, 6.3.1.9), encoded by gss [b2988].
- Glutathionylspermidine + H2O -> Reduced glutathione + Spermidine in the cytosol. Glutathionylspermidine amidase (EC 3.5.1.-, 3.5.1.78), encoded by gss [b2988].
- Acetyl-CoA + Spermidine -> N1-Acetylspermidine + CoA + H+ in the cytosol. Spermidine acetyltransferase (EC 2.3.1.57), encoded by speG [b1584].
- Acetyl-CoA + Spermidine -> CoA + H+ + N8-Acetylspermidine in the cytosol. Spermidine acetyltransferase (N8) (EC 2.6.1.29, 2.3.1.57), encoded by speG [b1584].
- 1,5-Diaminopentane + S-Adenosylmethioninamine -> 5-Methylthioadenosine + H+ + N-3-aminopropyl-1,5-diaminopentane in the cytosol. Aminopropylcadaverine synthase (EC 2.5.1.16), encoded by speE [b0121].
- N2-Acetyl-L-ornithine + H2O -> Acetate + Ornithine in the cytosol. Acetylornithine deacetylase (EC 3.5.1.16, 3.5.1.14), encoded by argE [b3957].
- Carbamoyl phosphate + Ornithine <-> L-Citrulline + H+ + Phosphate in the cytosol. Ornithine carbamoyltransferase (EC 2.1.3.3), encoded by argI [b4254] or argF [b0273].
- L-Aspartate + ATP + L-Citrulline -> AMP + N(omega)-(L-Arginino)succinate + H+ + Diphosphate in the cytosol. Argininosuccinate synthase (EC 6.3.4.5), encoded by argG [b3172].
- N(omega)-(L-Arginino)succinate <-> L-Arginine + Fumarate in the cytosol. Argininosuccinate lyase (EC 4.3.2.1), encoded by argH [b3960].
- L-Arginine + H+ -> Agmatine + CO2 in the cytosol. Arginine decarboxylase (EC 4.1.1.19), encoded by adiA [b4117].
- Agmatine + H2O -> Putrescine + Urea in the cytosol. Agmatinase (EC 3.5.3.11), encoded by speB [b2937].
- 2-Oxoglutarate + Putrescine -> 4-Aminobutanal + L-Glutamate in the cytosol. Putrescine Transaminase (EC 2.6.1.29, 2.6.1.82), encoded by patA [b3073].
- 4-Aminobutanal + H2O + NAD+ -> 4-Aminobutanoate + 2 H+ + NADH in the cytosol. Aminobutyraldehyde dehydrogenase (EC 1.2.1.19, 1.2.1.3, 1.2.1.-), encoded by patD [b1444].
- 4-Aminobutanoate + 2-Oxoglutarate -> L-Glutamate + Succinic semialdehyde in the cytosol. 4-aminobutyrate transaminase (EC 2.6.1.19), encoded by gabT [b2662] or puuE [b1302].
- N2-Acetyl-L-ornithine + 2-Oxoglutarate <-> N-Acetyl-L-glutamate 5-semialdehyde + L-Glutamate in the cytosol. Acetylornithine transaminase (EC 2.6.1.11), encoded by astC [b1748] or argD [b3359] or gabT [b2662] or puuE [b1302].
- N-Acetyl-L-glutamate 5-semialdehyde + NADP+ + Phosphate <-> N-Acetyl-L-glutamyl 5-phosphate + H+ + NADPH in the cytosol. N-acetyl-g-glutamyl-phosphate reductase (EC 1.2.1.38), encoded by argC [b3958].
- ATP + L-Glutamate -> ADP + L-Glutamate 5-phosphate in the cytosol. Glutamate 5-kinase (EC 2.7.2.11), encoded by proB [b0242].
- L-Glutamate 5-phosphate + H+ + NADPH -> L-Glutamate 5-semialdehyde + NADP+ + Phosphate in the cytosol. Glutamate-5-semialdehyde dehydrogenase (EC 1.2.1.41), encoded by proA [b0243].
- L-Glutamate 5-semialdehyde -> 1-Pyrroline-5-carboxylate + H2O + H+ in the cytosol. L-glutamate 5-semialdehyde dehydratase (spontaneous), spontaneous (no gene).
- 1-Pyrroline-5-carboxylate + 2 H2O + NAD+ -> L-Glutamate + H+ + NADH in the cytosol. 1-pyrroline-5-carboxylate dehydrogenase (EC 1.5.1.12, 1.2.1.88), encoded by putA [b1014].
- Acetyl-CoA + L-Glutamate -> N-Acetyl-L-glutamate + CoA + H+ in the cytosol. N-acetylglutamate synthase (EC 2.3.1.1), encoded by argA [b2818].
- N-Acetyl-L-glutamate + ATP -> N-Acetyl-L-glutamyl 5-phosphate + ADP in the cytosol. Acetylglutamate kinase (EC 2.7.2.8), encoded by argB [b3959].
- 1-Pyrroline-5-carboxylate + 2 H+ + NADPH -> NADP+ + L-Proline in the cytosol. Pyrroline-5-carboxylate reductase (EC 1.5.1.2), encoded by proC [b0386].
- L-Proline + Ubiquinone-8 -> 1-Pyrroline-5-carboxylate + H+ + Ubiquinol-8 in the cytosol. Proline dehydrogenase (q8), encoded by putA [b1014].
- H2O + NAD+ + Succinic semialdehyde -> 2 H+ + NADH + Succinate in the cytosol. Succinate-semialdehyde dehydrogenase (NAD) (EC 1.2.1.16, 1.2.1.24), encoded by sad [b1525].
- H2O + NADP+ + Succinic semialdehyde -> 2 H+ + NADPH + Succinate in the cytosol. Succinate-semialdehyde dehydrogenase (NADP) (EC 1.2.1.79, 1.2.1.16), encoded by sad [b1525] or gabD [b2661].
- H+ + NADH + Succinic semialdehyde <-> Gamma-hydroxybutyrate + NAD+ in the cytosol. Gamma-hydroxybutyrate dehydrogenase (NADH) (EC 1.1.1.61), encoded by yihU [b3882].
- L-Arginine + Succinyl-CoA -> CoA + H+ + N2-Succinyl-L-arginine in the cytosol. Arginine succinyltransferase (EC 2.3.1.109), encoded by astA [b1747].
- 2 H2O + 2 H+ + N2-Succinyl-L-arginine -> CO2 + 2 Ammonium + N2-Succinyl-L-ornithine in the cytosol. Succinylarginine dihydrolase (EC 3.5.3.23), encoded by astB [b1745].
- 2-Oxoglutarate + N2-Succinyl-L-ornithine -> L-Glutamate + N2-Succinyl-L-glutamate 5-semialdehyde in the cytosol. Succinylornithine transaminase (EC 2.6.1.81), encoded by astC [b1748].
- H2O + NAD+ + N2-Succinyl-L-glutamate 5-semialdehyde -> 2 H+ + NADH + N2-Succinyl-L-glutamate in the cytosol. Succinylglutamic semialdehyde dehydrogenase (EC 1.2.1.71), encoded by astD [b1746].
- H2O + N2-Succinyl-L-glutamate -> L-Glutamate + Succinate in the cytosol. Succinylglutamate desuccinylase (EC 3.5.1.96), encoded by astE [b1744].
- H+ + Ornithine -> CO2 + Putrescine in the cytosol. Ornithine Decarboxylase (EC 4.1.1.17), encoded by speC [b2965] or speF [b0693].
- 2 ATP + L-Glutamine + H2O + Bicarbonate -> 2 ADP + Carbamoyl phosphate + L-Glutamate + 2 H+ + Phosphate in the cytosol. Carbamoyl-phosphate synthase (glutamine-hydrolysing) (EC 6.3.5.5), encoded by carA [b0032] and carB [b0033].
- L-Arginine + H+ -> Agmatine + CO2 in the periplasm. Arginine decarboxylase (EC 4.1.1.19), encoded by speA [b2938].
- H2O + L-Prolinylglycine -> Glycine + L-Proline in the cytosol. Aminopeptidase (pro-gly), encoded by pepB [b2523] or pepN [b0932] or pepA [b4260] or pepD [b0237].

Subsystem: Arginine and Proline Metabolism